MNXR162931: DTDP-3-amino-3,6-dideoxy-alpha-D-galactopyranose transaminase

Reaction: DTDP-3-amino-3,6-dideoxy-alpha-D-galactopyranose + 2-oxoglutarate = DTDP-3-dehydro-6-deoxy-alpha-D-galactopyranose + L-glutamate
Not balanced or not checked.
Compounds:
- DTDP-3-amino-3,6-dideoxy-alpha-D-galactopyranose (MNXM1092924; biggM:dtdp3a36ddgalp)
- 2-oxoglutarate (MNXM1368744; chebi:16810), C5H4O5, charge -2, SMILES O=C([O-])CCC(=O)C(=O)[O-]
- DTDP-3-dehydro-6-deoxy-alpha-D-galactopyranose (MNXM1092925; biggM:dtdp3d6dgalp)
- L-glutamate (MNXM741173; chebi:29985), C5H8NO4, charge -1, SMILES [NH3+][C@@H](CCC(=O)[O-])C(=O)[O-]

The same reaction in each source database:
- BiGG TDPGALPT (DTDP-3-amino-3,6-dideoxy-alpha-D-galactopyranose transaminase): L-Glutamate + DTDP-3-dehydro-6-deoxy-alpha-D-galactopyranose = 2-Oxoglutarate + DTDP-3-amino-3,6-dideoxy-alpha-D-galactopyranose
